Ywhab (MGI:MGI:1891917)
Organism: Mus musculus
Type: Gene Ontology causal activity model

Annotated activities:
- Ywhab acts causally upstream of or within protein targeting [direct assay: PMID 12446771]
- Ywhab has protein binding; input Cdc25c [physical interaction: PMID 12937170]
- Ywhab has protein binding; input Wwtr1 [physical interaction: PMID 16099986]
- Ywhab has protein domain specific binding [direct assay: PMID 12446771]